L-isoleucine biosynthesis in Streptococcus pneumoniae (strain 70585)

Class: Amino-acid biosynthesis

Sub-pathway: L-isoleucine from 2-oxobutanoate
Step 2 of 4: Ketol-acid reductoisomerase (NADP(+)), gene ilvC (SP70585_0516), UniProt C1C5I0, EC 1.1.1.86
  (2R)-2,3-dihydroxy-3-methylbutanoate + NADP(+) = (2S)-2-acetolactate + NADPH + H(+) [RHEA:22068]
  (2R,3R)-2,3-dihydroxy-3-methylpentanoate + NADP(+) = (S)-2-ethyl-2-hydroxy-3-oxobutanoate + NADPH + H(+) [RHEA:13493]
  Cofactors: Mg(2+)
  Evidence for the pathway: by sequence model
Step 3 of 4: Dihydroxy-acid dehydratase, gene ilvD (SP70585_2252), UniProt C1CAX1, EC 4.2.1.9
  (2R)-2,3-dihydroxy-3-methylbutanoate => 3-methyl-2-oxobutanoate + H2O [RHEA:24809]
  (2R,3R)-2,3-dihydroxy-3-methylpentanoate => (S)-3-methyl-2-oxopentanoate + H2O [RHEA:27694]
  Cofactors: [2Fe-2S] cluster, Mg(2+)
  Evidence for the pathway: by sequence model
